USP22: innate immunity interactions
Curated in InnateDB. Organism: Homo sapiens.

NFATC2 physically associates with USP22 (physical association). anti tag coimmunoprecipitation, epithelial cell, embryonic kidney cell line, PMID 24561192